MNXR184713: reaction in the MetaNetX namespace

Reaction: 2 an mRNA fragment = RNase E degradation substrate mRNA + H2O
Not balanced or not checked.
Compounds:
- an mRNA fragment (MNXM19465; metacycM:mRNA-Fragments)
- RNase E degradation substrate mRNA (MNXM21617; metacycM:RNASE-E-DEGRADATION-SUBSTRATE-MRNA)
- H2O (WATER; mnx:WATER), H2O, charge 0, SMILES [H]O[H]

The same reaction in each source database:
- ModelSEED rxn42620: H2O + RNASE-E-DEGRADATION-SUBSTRATE-MRNA = 2 mRNA-Fragments
